Gamma-linolenoyl-groups (cpd27143) in ModelSEED biochemistry

formula C18H29OR, charge 0; SMILES *C(=O)CCCC/C=C\C/C=C\C/C=C\CCCCC

Synonyms: (6Z,9Z,12Z)-octadecatrienoyl-containing glycerolipid; a [glycerolipid]-(6,9,12)-linolenate; a [glycerolipid]-(6,9,12)-linolenoic acid; a [glycerolipid]-6Z,9Z,12Z-octadecatrienoate; a [glycerolipid]-6Z,9Z,12Z-octadecatrienoic acid; a [glycerolipid]-gamma-linolenate; a [glycerolipid]-gamma-linolenic acid

MetaCyc Gamma-linolenoyl-groups; ChEBI 90081

Formed in:
- O2 + Donor-H2 + Linoleoyl-groups <=> 2 H2O + Acceptor + Gamma-linolenoyl-groups (rxn24831, EC 1.14.19.-)
- O2 + 2 H+ + Linoleoyl-groups + 2 Reduced-ferredoxins <=> 2 H2O + Gamma-linolenoyl-groups + 2 Oxidized-ferredoxins (rxn43721, EC 1.14.19.46)
- H+ + gamma-Linolenoyl-CoA + RH <=> CoA + Gamma-linolenoyl-groups (rxn46725)
- O2 + 2 H+ + 2 FERROCYTOCHROME-B5 + Linoleoyl-groups <=> 2 H2O + 2 FERRICYTOCHROME-B5 + Gamma-linolenoyl-groups (rxn47027)
- O2 + 2 H+ + Linoleoyl-groups + 2 Fe(II)-[cytochrome b5] <=> 2 H2O + Gamma-linolenoyl-groups + 2 Fe(III)-[cytochrome b5] (rxn52248)
Consumed in:
- Gamma-linolenoyl-groups <=> 8,11,14-Icosatrienoate (rxn24835)
- O2 + 2 H+ + 2 FERROCYTOCHROME-B5 + Gamma-linolenoyl-groups <=> 2 H2O + 2 FERRICYTOCHROME-B5 + CPD-17278 (rxn40830)
- O2 + 2 H+ + 2 FERROCYTOCHROME-B5 + Gamma-linolenoyl-groups <=> 2 H2O + 2 FERRICYTOCHROME-B5 + CPD-17280 (rxn44284)
- O2 + 2 H+ + 2 FERROCYTOCHROME-B5 + Gamma-linolenoyl-groups <=> 2 H2O + 2 FERRICYTOCHROME-B5 + CPD-17410 (rxn45860, EC 1.14.19.33)
- O2 + 2 H+ + Gamma-linolenoyl-groups + 2 Fe(II)-[cytochrome b5] <=> 2 H2O + CPD-17280 + 2 Fe(III)-[cytochrome b5] (rxn52303)